Organism: Escherichia coli K-12 MG1655
Location: Cell inner membrane; Multi-pass membrane protein
General function: Involved in amino acid transmembrane transporter activity
Specific function: Major component of the acid-resistance (AR) system allowing enteric pathogens to survive the acidic environment in the stomach. Exchanges extracellular arginine for its intracellular decarboxylation product agmatine (Agm) thereby expelling intracellular protons

Gene Ontology
Component: cell part; membrane
Function: active transmembrane transporter activity; amine transmembrane transporter activity; amino acid transmembrane transporter activity; transmembrane transporter activity; transporter activity
Process: amine transport; amino acid transport; establishment of localization; transmembrane transport; transport

References
PMID 9278503, PMID 7610040, PMID 15919996, PMID 12867448, PMID 16738553, PMID 14594828

Protein: Arginine/agmatine antiporter (adiC, b4115, UniProt P60061)